EC 3.1.1.53: sialate O-acetylesterase (BRENDA) (part 3 of 3)

Yamamoto, M.; Iguchi, G.; Bando, H.; Fukuoka, H.; Suda, K.; Takahashi, M.; Nishizawa, H.; Matsumoto, R.; Tojo, K.; Mokubo, A.; Ogata, T.; Takahashi, Y. A missense single-nucleotide polymorphism in the sialic acid acetylesterase (SIAE) gene is associated with anti-PIT-1 antibody syndrome (2014), Endocr. J., 61, 641-644.
Organisms: Homo sapiens
Protein: SIAE (Q9HAT2)
Function: malfunction (defective variants of the enzyme are associated with an increased risk of various autoimmune diseases such as type 1 diabetes. Enzyme mutation A467V is involved in anti-PIT-1 antibody syndrome, phenotypes, overview); physiological function (sialic acid acetylesterase plays a crucial role in regulating the threshold of autoantibody production of B-cells)
Variants: A467V (naturally occuring mutation from patients with anti-PIT-1 antibody syndrome. The mutation occurs in a heterozygous state in all the patients with anti-PIT-1 antibody syndrome, and in 6% of control subjects, the prevalence is significantly increased in the patients); K71R (naturally occuring mutation from patients with anti-PIT-1 antibody syndrome. The mutation occurs in a heterozygous state in 2 of 3 patients with anti-PIT-1 antibody syndrome, and in 11% of control subjects, the prevalence is significantly increased in the patients)
Names used: SIAE; sialic acid acetylesterase

Chellappa, V.; Taylor, K.N.; Pedrick, K.; Donado, C.; Netravali, I.A.; Haider, K.; Cariappa, A.; Dalomba, N.F.; Pillai, S. M89V sialic acid acetyl esterase (SIAE) and all other non-synonymous common variants of this gene are catalytically normal (2013), PLoS ONE, 8, e53453.
Organisms: Homo sapiens, Mus musculus
Protein: SIAE (Q9HAT2) [Homo sapiens]
Natural substrates and products: sialic acid acetyl esterase removes acetyl moieties from the 9-OH position of sialic acid [Mus musculus, Homo sapiens]
Function: physiological function (sialic acid acetyl esterase removes acetyl moieties from the 9-OH position of sialic acid, and thus permits alpha2,6 linked sialic acid on N-glycans on B cell glycoproteins to interact with CD22/Siglec-2, a sialic acid binding lectin that can inhibit B cell antigen receptor signaling) [Mus musculus, Homo sapiens]
Localisation: intracellular [Mus musculus, Homo sapiens]
Variants: A385T (naturally occuring mutation) [Homo sapiens]; A394T (naturally occuring mutation) [Homo sapiens]; A467V (naturally occuring mutation, the enzyme shows over 110% catalytic activity compared to the wild-type enzyme. The mutant is secreted upon overexpression) [Homo sapiens]; C196F (naturally occuring mutation, the mutant shows highly reduced catalytic activity compared with the wild-type enzyme) [Mus musculus]; C443R (naturally occuring mutation) [Homo sapiens]; F404S (naturally occuring mutation) [Homo sapiens]; G419E (naturally occuring mutation) [Homo sapiens]; G514A (naturally occuring mutation) [Homo sapiens]; G64S (naturally occuring mutation, the enzyme shows unaltered catalytic activity compared to the wild-type enzyme. The mutant enzyme is poorly secreted when overexpressed) [Homo sapiens]; H447R (naturally occuring mutation) [Homo sapiens]; H472Q (naturally occuring mutation) [Homo sapiens]; K434T (naturally occuring mutation) [Homo sapiens]; K71R (naturally occuring mutation, the enzyme shows over 50% catalytic activity compared to the wild-type enzyme. The mutant is secreted upon overexpression) [Homo sapiens]; M456I (naturally occuring mutation) [Homo sapiens]; M456T (naturally occuring mutation) [Homo sapiens]; M89V (naturally occuring mutation, the enzyme shows unaltered catalytic activity compared to the wild-type enzyme. The mutant enzyme is poorly secreted when overexpressed) [Homo sapiens]; Q309P (naturally occuring mutation, the mutant shows highly reduced catalytic activity compared with the wild-type enzyme) [Homo sapiens]; Q335P (naturally occuring mutation, the mutant shows highly reduced catalytic activity compared with the wild-type enzyme) [Mus musculus]; Q428L (naturally occuring mutation) [Homo sapiens]; Q462R (naturally occuring mutation) [Homo sapiens]; R387W (naturally occuring mutation) [Homo sapiens]; R393C (naturally occuring mutation) [Homo sapiens]; R393H (naturally occuring mutation) [Homo sapiens]; R479C (naturally occuring mutation) [Homo sapiens]; S127A (naturally occuring mutation, the enzyme shows below 10% catalytic activity compared to the wild-type enzyme) [Homo sapiens]; V459I (naturally occuring mutation) [Homo sapiens]
Cloning: genotyping, exome sequencing, in HEK293 T cells overexpressed recombinant enzyme can be secreted by the transfected lymphocates, in the contrary to the physiological state of the enzyme [Homo sapiens]; genotyping, exome sequencing, in HEK293 T cells overexpressed recombinant enzyme can be secreted by the transfected lymphocytes, in the contrary to the physiological state of the enzyme [Mus musculus]
Names used: SIAE [Mus musculus, Homo sapiens]; sialic acid acetyl esterase [Mus musculus, Homo sapiens]

Phansopa, C.; Kozak, R.P.; Liew, L.P.; Frey, A.M.; Farmilo, T.; Parker, J.L.; Kelly, D.J.; Emery, R.J.; Thomson, R.I.; Royle, L.; Gardner, R.A.; Spencer, D.I.; Stafford, G.P. Characterization of a sialate-O-acetylesterase (NanS) from the oral pathogen Tannerella forsythia that enhances sialic acid release by NanH, its cognate sialidase (2015), Biochem. J., 472, 157-167 .
Organisms: Tannerella forsythia, Tannerella forsythia 92A.2
Protein: BFO_2209 (G8UJ84) [Tannerella forsythia, Tannerella forsythia 92A.2]
Substrates and products: 4-nitrophenyl acetate + H2O -> 4-nitrophenol + acetate [Tannerella forsythia, Tannerella forsythia 92A.2]; the enzyme show no activity with N-acetyl-O-5,4-diacetylneuraminate [Tannerella forsythia, Tannerella forsythia 92A.2]; N-acetyl-O-5,9-diacetylneuraminate + H2O -> N-acetylneuraminate + acetate [Tannerella forsythia, Tannerella forsythia 92A.2]
KM: 0.0512 mM for 4-nitrophenyl acetate (at pH 7.4 and 25°C) [Tannerella forsythia]
kcat: 111 s-1 for 4-nitrophenyl acetate (at pH 7.4 and 25°C) [Tannerella forsythia]
kcat/KM: 2200 mM-1 s-1 for 4-nitrophenyl acetate (at pH 7.4 and 25°C) [Tannerella forsythia]
Subunits: x * 76300, mature protein, calculated from amino acid sequence [Tannerella forsythia]
Cloning: expressed in Escherichia coli BL21(DE3) Origami B cells [Tannerella forsythia]
Purification: GSTrap column chromatography, and Superdex 200 gel filtration [Tannerella forsythia]
Names used: NANS [Tannerella forsythia]; sialate-O-acetylesterase [Tannerella forsythia]

Phansopa, C.; Kozak, R.P.; Liew, L.P.; Frey, A.M.; Farmilo, T.; Parker, J.L.; Kelly, D.J.; Emery, R.J.; Thomson, R.I.; Royle, L.; Gardner, R.A.; Spencer, D.I.; Stafford, G.P. Characterization of a sialate-O-acetylesterase (NanS) from the oral pathogen Tannerella forsythia that enhances sialic acid release by NanH, its cognate sialidase (2015), Biochem. J., 472, 157-67 .
Organisms: Tannerella forsythia
Protein: A0A1D3US71
Substrates and products: 4-nitrophenyl acetate + H2O -> 4-nitrophenol + acetate; 5-N-acetyl-9-O-acetylneuraminic acid + H2O -> 5-N-acetylneuraminic acid + acetate; 5-N-glycolyl-9-O-acetylneuraminic acid + H2O -> 5-N-glycolylneuraminic acid + acetate; NanS can act upon complex N-glycans released from erythropoietin, bovine submaxillary mucin and oral epithelial cell-bound glycans. When incubated with its cognate sialidase, NanS increases sialic acid release from mucin and oral epithelial cell surfaces. Enzyme does not remove acetyl groups at the 4-O position
KM: presence of two potential catalytic domains, but no evidence is found that any cooperativity between these potential domains exists. A Hill number of 0.97 is found for substrate 4-nitrophenyl acetate, pH 7.4, 25°C; 0.0512 mM for 4-nitrophenyl acetate (pH 7.4, 25°C)
kcat: 111 s-1 for 4-nitrophenyl acetate (pH 7.4, 25°C)
kcat/KM: 2200 mM-1 s-1 for 4-nitrophenyl acetate (pH 7.4, 25°C)
Function: physiological function (when incubated with its cognate sialidase, NanS increases sialic acid release from mucin and oral epithelial cell surfaces. The esterase improves sialic acid harvesting for Tannerella forsythia and potentially other members of the oral microbiome)
Post-translational modification: proteolytic modification (sequence contains a strong putative N-terminal secretion signal with a potential cleavage site after alanine 18)
Subunits: x * 76300, calculated from sequence, putative mature protein
Temperature optimum: 7.2-7.6 °C
Temperature range: 6-8.4 °C
Stability: 23, 72 h, very little loss of activity
Cloning: expression in Escherichia coli
Purification: recombinant protein
Names used: NANS

Ashida, H.; Tanigawa, K.; Kiyohara, M.; Katoh, T.; Katayama, T.; Yamamoto, K. Bifunctional properties and characterization of a novel sialidase with esterase activity from Bifidobacterium bifidum (2018), Biosci. Biotechnol. Biochem., 82, 2030-2039 .
Organisms: Bifidobacterium bifidum
Protein: N0DNS0 (bifunctional enzyme, glycoside hydrolase family 33 member. SiaBb1 preferentially hydrolyzes alpha2,3-linked sialic acid from sialoglycan, reaction of EC 3.2.1.18, and has an SGNH hydrolase domain with sialate-O-acetylesterase activity)
Substrates and products: 4-nitrophenyl acetate + H2O -> 4-nitrophenol + acetate; 5-N-acetyl-9-O-acetylneuraminic acid + H2O -> 5-N-acetylneuraminic acid + acetate
Inhibitors (-): Cu2+ (5 mM, 30% residual activity); not inhibitory: Ca2+, Zn2+, Co2+, Mn2+ and Mg2+ or EDTA
Function: physiological function (a SiaBb1 construct that lacks the SGNH hydrolase and Lam G domains cannot catalyze 4-nitrophenyl acetate hydrolysis, but retains sialidase activity)
Localisation: extracellular (extracellular membrane-anchored protein); membrane (extracellular membrane-anchored protein)
Subunits: x * 1898000, calculated from sequence, xy * 190000, SDS-PAGE
pH optimum: 4.5
Temperature optimum: 40-45 °C
pH stability: 6-9
Thermal stability: 40 °C (stable below)
Cloning: expression in Escherichia coli
Names used: SiaBb1

Orizio, F.; Damiati, E.; Giacopuzzi, E.; Benaglia, G.; Pianta, S.; Schauer, R.; Schwartz-Albiez, R.; Borsani, G.; Bresciani, R.; Monti, E. Human sialic acid acetyl esterase Towards a better understanding of a puzzling enzyme (2015), Glycobiology, 25, 992-1006 .
Organisms: Homo sapiens
Protein: SIAE (Q9HAT2)
Natural substrates and products: sialic acid + H2O -> ?
Substrates and products: 4-nitrophenyl acetate + H2O -> 4-nitrophenol + acetate
Localisation: endoplasmic reticulum; extracellular; Golgi apparatus
Source tissue: colon (high expression level); kidney (high expression level); gene is expressed in all tissues tested, although at different levels; thyroid gland (high expression level)
Post-translational modification: glycoprotein (glycosylation influences the biological activity of the enzyme and is essential for release of the enzyme into the culture medium); glycoprotein (N-glycosylation sites: N107, N138, N267, N290, N401, N422. O-glycosylation sites: S177, S231, S242, T511); phosphoprotein (phosphorylation sites: S30, Y31, T52, S74, S79, S144, S156, S158, S217, T221, S227, S228, S247, S255, T303, S308, T312, S328, S331, S332, Y349, S371, T461, S470); proteolytic modification (the 58000 kDa form of SIAE is rapidly proteolitically cleaved to a 49000 Da form or glycosylated to the 62000 Da form)
Variants: H377A (complete loss of activity); H377A (the mutation abolishes the enzymatic activity); S332A (no significant influence on activity); S332A (the mutation does not influence the activity of the enzyme significantly); T132A (complete loss of activity); T132A (the mutation abolishes the enzymatic activity)
Subunits: x * 62000, SDS-PAGE; x * 58000, calculated from sequence, x * 62000, SDS-PAGE
pH optimum: 8.4-8.5; 8.5
pH range: 6 (negligible activity below)
Cloning: expressed in COS-7 cells; expression in COS7 cell
Names used: SIAE; sialic acid acetyl esterase

Ravasio, V.; Damiati, E.; Zizioli, D.; Orizio, F.; Giacopuzzi, E.; Manzoni, M.; Bresciani, R.; Borsani, G.; Monti, E. Genomic and biochemical characterization of sialic acid acetylesterase (siae) in zebrafish (2017), Glycobiology, 27, 938-946 .
Organisms: Danio rerio
Protein: siae (Q1LUX8)
Natural substrates and products: sialic acid + H2O -> ?
Substrates and products: 4-nitrophenyl acetate + H2O -> 4-nitrophenol + acetate
KM: 0.129 mM for 4-nitrophenyl acetate (at pH 8.7 and 25°C)
Expression: up-regulated (the enzyme transcript is always detectable during development, with a more specific expression in the central nervous system, in pronephric ducts and liver in the more advanced stages of the embryo development)
Localisation: endoplasmic reticulum; Golgi apparatus
Source tissue: brain; central nervous system; eye; heart; kidney; liver; muscle; ovary; pronephric duct
Post-translational modification: glycoprotein
Subunits: x * 55000, SDS-PAGE
pH optimum: 8.7
pH range: 7.5-9 (below pH 5.7 enzymatic activity is almost negligible. By increasing the pH from pH 7.5 to alkaline values, enzyme activity reaches its maximum value at pH 8.7, followed by a drastic decrease at pH 9.0 with a residual activity of 32.8%)
Temperature optimum: 25 °C
Cloning: expressed in COS-7 cells
Names used: SIAE; sialic acid acetylesterase

Rangel, A.; Steenbergen, S.M.; Vimr, E.R. Unexpected diversity of Escherichia coli sialate O-acetyl esterase NanS (2016), J. Bacteriol., 198, 2803-2809 .
Organisms: Escherichia coli, Streptococcus pneumoniae D39
Protein: nanS (P39370) [Escherichia coli]; A0A0H2ZR57 [Streptococcus pneumoniae D39]
Natural substrates and products: 5-N-acetyl-9-O-acetylneuraminic acid + H2O -> 5-N-acetylneuraminic acid + acetate [Escherichia coli]
Substrates and products: 4-nitrophenyl acetate + H2O -> 4-nitrophenol + acetate [Escherichia coli]; 5-N-acetyl-9-O-acetylneuraminic acid + H2O -> 5-N-acetylneuraminic acid + acetate [Streptococcus pneumoniae D39]
Function: physiological function (expression of gene complements an Escherichia coli K-12 NanS deletion strain. Recombinant Escherichia coli degrades 5-N-acetyl-9-O-acetylneuraminic acid and is able to grow on 5-N-acetyl-9-O-acetylneuraminic acid as sole carbon source) [Streptococcus pneumoniae D39]
Subunits: x * 37000, SDS-PAGE [Escherichia coli]; x * 36878, calculated from amino acid sequence [Escherichia coli]
Cloning: expressed as HaloTag fusion protein in Escherichia coli O157:H7 Stx cells [Escherichia coli]
Purification: HaloLink resin column chromatography [Escherichia coli]
Names used: AXE [Streptococcus pneumoniae D39]; NANS [Escherichia coli]; sialate O-acetyl esterase [Escherichia coli]